Type: synthetic organic

Targets:
Farnesoid X receptor [NR1H4] (agonist, selective; pEC50 6.0; human; PMID 32687365)
Peroxisome proliferator-activated receptor-β/δ [PPARD] (agonist, selective; pEC50 5.8; human; PMID 32687365)

Ligand: compound 25 [PMID: 32687365]